Aubert2002 - Coupling between Brain electrical activity, Metabolism and Hemodynamics (BioModels BIOMD0000000570)

Organism: Homo sapiens
Publication: PMID 12414257
Annotated as: GO:0006091

Aubert2002 - Coupling between Brain electrical activity, Metabolism and Hemodynamics
Felix Winter encoded this model in SBML as part of his work at ASD GmbH
This model is described in the article:
A model of the coupling between brain electrical activity, metabolism, and hemodynamics: application to the interpretation of functional neuroimaging.
Aubert A, Costalat R.
Neuroimage 2002 Nov; 17(3): 1162-1181
Abstract:
In order to improve the interpretation of functional neuroimaging data, we implemented a mathematical model of the coupling between membrane ionic currents, energy metabolism (i.e., ATP regeneration via phosphocreatine buffer effect, glycolysis, and mitochondrial respiration), blood-brain barrier exchanges, and hemodynamics. Various hypotheses were tested for the variation of the cerebral metabolic rate of oxygen (CMRO(2)): (H1) the CMRO(2) remains at its baseline level; (H2) the CMRO(2) is enhanced as soon as the cerebral blood flow (CBF) increases; (H3) the CMRO(2) increase depends on intracellular oxygen and pyruvate concentrations, and intracellular ATP/ADP ratio; (H4) in addition to hypothesis H3, the CMRO(2) progressively increases, due to the action of a second messenger. A good agreement with experimental data from magnetic resonance imaging and spectroscopy (MRI and MRS) was obtained when we simulated sustained and repetitive activation protocols using hypotheses (H3) or (H4), rather than hypotheses (H1) or (H2). Furthermore, by studying the effect of the variation of some physiologically important parameters on the time course of the modeled blood-oxygenation-level-dependent (BOLD) signal, we were able to formulate hypotheses about the physiological or biochemical significance of functional magnetic resonance data, especially the poststimulus undershoot and the baseline drift.

Compartments: Tissue (size 1) FMA:9637; Arteries (size 1) FMA:63812; Capillaries (size 1) FMA:63194; Venous balloon (size 0.0237) FMA:67319

Species
- Na+: symbol species_1; in Tissue; initial 15; CHEBI:29101
- ATP: symbol species_2; in Tissue; initial 2.2; fixed; CHEBI:15422
- ADP: symbol species_3; in Tissue; initial 0.0119297; fixed; CHEBI:16761
- GLC [Tissue]: symbol species_4; initial 1.2; CHEBI:4167
- GAP: symbol species_5; in Tissue; initial 0.0057; CHEBI:29052
- NAD+: symbol species_6; in Tissue; initial 0.186; fixed; CHEBI:15846
- NADH: symbol species_7; in Tissue; initial 0.026; CHEBI:16908
- PYR: symbol species_8; in Tissue; initial 0.16; CHEBI:15361
- PEP: symbol species_9; in Tissue; initial 0.02; CHEBI:18021
- LAC [Tissue]: symbol species_10; initial 1; CHEBI:422
- PCr: symbol species_11; in Tissue; initial 5; CHEBI:17287
- Cr: symbol species_12; in Tissue; initial 5; fixed; CHEBI:16919
- O2 [Tissue]: symbol species_13; initial 0.0262; CHEBI:15379
- O2 [Arteries]: symbol species_14; initial 8.34; fixed; CHEBI:15379
- GLC [Arteries]: symbol species_15; initial 4.8; fixed; CHEBI:4167
- LAC [Arteries]: symbol species_16; initial 0.313; fixed; CHEBI:422
- GLC [Capillaries]: symbol species_17; initial 4.56; CHEBI:4167
- LAC [Capillaries]: symbol species_18; initial 0.35; CHEBI:422
- O2 [Capillaries]: symbol species_19; initial 7.01; CHEBI:15379
- dHb: in Capillaries; initial 0.063; CHEBI:5656

Reactions
1. Sodium leak: (nothing) => Na+
   modifier: Na+
   rate = compartment_1 * function_1(parameter_1, parameter_2, parameter_3, parameter_4, parameter_6, species_1 / compartment_1, parameter_5)
2. Na/K - pump: 3 Na+ + ATP => ADP
   modifiers: ATP, Na+
   rate = compartment_1 * v_pump(parameter_1, parameter_8, species_2 / compartment_1, species_1 / compartment_1, parameter_9)
3. Blood-brain transport of glucose: 100 GLC [Capillaries] => GLC [Tissue]
   modifiers: GLC [Capillaries], GLC [Tissue]
   rate = v_GLC_m(parameter_14, species_17 / compartment_3, parameter_15, species_4 / compartment_1)
4. Hexokinase-phosphofructokinase system: GLC [Tissue] + ATP => 2 GAP + ADP
   modifiers: ATP, GLC [Tissue]
   rate = compartment_1 * function_2(species_2 / compartment_1, species_4 / compartment_1, parameter_19, parameter_17, parameter_18, parameter_16)
5. Phosphoglycerate kinase: GAP + NAD+ => NADH + PEP
   modifiers: ADP (raises the rate), GAP, NAD+, NADH
   rate = compartment_1 * v_PGK(parameter_20, species_5 / compartment_1, species_3 / compartment_1, species_6 / compartment_1, species_7 / compartment_1)
6. Pyruvate kinase: ADP + PEP => ATP + PYR
   modifiers: ADP, PEP
   rate = parameter_23 * species_3 * species_9 / compartment_1
7. Lactate dehydrogenase: PYR + NADH <=> LAC [Tissue] + NAD+
   modifiers: PYR, NADH, LAC [Tissue], NAD+
   rate = compartment_1 * (parameter_24 * species_8 / compartment_1 * species_7 / compartment_1 - parameter_25 * species_10 / compartment_1 * species_6 / compartment_1)
8. Blood-brain transport of lactate: LAC [Tissue] => 100 LAC [Capillaries]
   modifiers: LAC [Tissue], LAC [Capillaries]
   rate = v_LAC_m(parameter_26, species_10 / compartment_1, parameter_27, species_18 / compartment_3)
9. Creatine Kinase: PCr + ADP <=> Cr + ATP
   modifiers: PCr, ADP, Cr, ATP
   rate = compartment_1 * (parameter_29 * species_11 / compartment_1 * species_3 / compartment_1 - parameter_30 * species_12 / compartment_1 * species_2 / compartment_1)
10. Blood-brain transport of oxygen: 100 O2 [Capillaries] => O2 [Tissue]
   modifiers: O2 [Capillaries], O2 [Tissue]
   rate = v_O2_m(parameter_32, parameter_33, parameter_34, species_19 / compartment_3, parameter_35, species_13 / compartment_1)
11. Blood flow contribution to O2 variation: O2 [Arteries] => O2 [Capillaries]
   modifiers: O2 [Arteries], O2 [Capillaries]
   rate = v_O2_c(parameter_37, parameter_38, species_14 / compartment_2, species_19 / compartment_3)
12. Blood flow contribution to GLC_c variation: GLC [Arteries] => GLC [Capillaries]
   modifiers: GLC [Arteries], GLC [Capillaries]
   rate = v_GLC_c(parameter_37, parameter_38, species_15 / compartment_2, species_17 / compartment_3)
13. Blood flow contribution to LAC_c variation: LAC [Arteries] => LAC [Capillaries]
   modifiers: LAC [Arteries], LAC [Capillaries]
   rate = v_LAC_c(parameter_37, parameter_38, species_16 / compartment_2, species_18 / compartment_3)
14. mitochondrial respiration: PYR + NADH + 3 O2 [Tissue] => ATP
   rate = compartment_1 * Constant_flux__irreversible(v_Mito_H3)
15. ATPases: ATP => (nothing)
   rate = compartment_1 * Constant_flux__irreversible(v)
   with v = 0.149
16. Na+ inflow after stimulation: (nothing) => Na+
   rate = compartment_1 * Constant_flux__irreversible(v_stim_constant)
17. inflow of dHb: (nothing) => dHb
   modifiers: O2 [Arteries], O2 [Capillaries]
   rate = compartment_3 * v_dHb_in(parameter_37, species_14 / compartment_2, species_19 / compartment_3)
18. outflow of dHb: dHb => (nothing)
   modifier: dHb
   rate = compartment_3 * v_dHb_out(F_out, dHb / compartment_3, compartment_4)

Rules and equations
- species_2 = parameter_7 * compartment_1
- species_12 = (parameter_31 - species_11 / compartment_1) * compartment_1
- parameter_10 = parameter_7 / 2 * (-parameter_11 + (parameter_11^2 + 4 * parameter_11 * (parameter_12 / parameter_7 - 1))^0.5)
- species_3 = parameter_10 * compartment_1
- parameter_13 = parameter_12 - parameter_7 - parameter_10
- parameter_22 = parameter_21 - species_7 / compartment_1
- species_6 = parameter_22 * compartment_1
- dAMP_dATP = -1 + parameter_11 / 2 - 1 / 2 * (parameter_11^2 + 4 * parameter_11 * (parameter_12 / parameter_7 - 1))^(1 / 2) + parameter_11 * parameter_12 / (parameter_7 * (parameter_11^2 + 4 * parameter_11 * (parameter_12 / parameter_7 - 1))^(1 / 2))
- v_Mito_H3 = V_max_Mito * species_8 / compartment_1 / (Km_Mito + species_8 / compartment_1) * 1 / (1 + (parameter_7 / (parameter_10 * KI_Mito))^n_Mito) * species_13 / compartment_1 / (K_O2_Mito + species_13 / compartment_1)
- maximum = ModelValue_35 * ModelValue_50
- slope_up = ModelValue_51 / ModelValue_52 * time
- slope_down = maximum * (t_on + t_end - time) / t_on
- parameter_37 = parameter_36 + is_rising * slope_up + is_maximum * maximum + is_falling * slope_down
- F_out = parameter_36 * ((compartment_4 / Compartment_7)^2 + (compartment_4 / Compartment_7)^(-0.5) * 35 * 1 / Compartment_7 * parameter_37) / (1 + parameter_36 * (compartment_4 / Compartment_7)^(-0.5) * 35 * 1 / Compartment_7)
- rCBF = parameter_37 / ModelValue_35
- rCMRO2 = mitochondrial_respiration / 0.0192
- rVv = compartment_4 / Compartment_7
- O2c_bar = 2 * species_19 / compartment_3 - species_14 / compartment_2
- ratioO2c_bar = O2c_bar / ModelValue_60
- d(compartment_4)/dt = parameter_37 - F_out
- d(parameter_7)/dt = ((-2) * reaction_4 + reaction_5 + reaction_6 - reaction_2 + 15 * mitochondrial_respiration + reaction_9 - ATPases) * (1 - dAMP_dATP)^(-1)

Functions
- Constant_flux__irreversible(v) = v
- v_pump(S_V, k_pump, ATP, NA, Km_pump) = S_V * k_pump * ATP * NA / (1 + ATP / Km_pump)
- function_1(S_V, gNA, F, RT_F, Na_e, Na, Vm) = S_V * gNA / F * (RT_F * ln(Na_e / Na) - Vm)
- v_GLC_m(Tmax, GLC_c, Kt_GLC, GLC_i) = Tmax * (GLC_c / (GLC_c + Kt_GLC) - GLC_i / (GLC_i + Kt_GLC))
- function_2(ATP, GLC_i, Kg, KI_ATP, nH, kHK_PFK) = kHK_PFK * ATP * GLC_i / (GLC_i + Kg) / (1 + (ATP / KI_ATP)^nH)
- v_PGK(kPGK, GAP, ADP, NAD, NADH) = kPGK * GAP * ADP * NAD / NADH
- v_LAC_m(Tmax, LAC_i, Kt_LAC, LAC_c) = Tmax * (LAC_i / (LAC_i + Kt_LAC) - LAC_c / (LAC_c + Kt_LAC))
- v_O2_m(PS_V, KO2, HbOP, O2_c, nh, O2_i) = PS_V * (KO2 * (HbOP / O2_c - 1)^((-1) / nh) - O2_i)
- v_O2_c(F_in, V_cap, O2_a, O2_c) = 2 * F_in / V_cap * (O2_a - O2_c)
- v_GLC_c(F_in, V_cap, GLC_a, GLC_c) = 2 * F_in / V_cap * (GLC_a - GLC_c)
- v_LAC_c(F_in, V_cap, LAC_a, LAC_c) = 2 * F_in / V_cap * (LAC_a - LAC_c)
- v_dHb_in(F_in, O2_a, O2_c) = F_in * 2 * (O2_a - O2_c)
- v_dHb_out(F_out, dHb, V_v) = F_out * dHb / V_v

Parameters
parameter_1 (S/V) = 90000; parameter_2 (gNa) = 0.0039; parameter_3 (F) = 96500; parameter_4 (RT/F) = 26.73; parameter_5 (Vm) = -70; parameter_6 (Na_extracellular) = 150; parameter_7 (ATP) = 2.2; parameter_8 (k_pump) = 2.9e-07; parameter_9 (Km_pump) = 0.5; parameter_11 (qAK) = 0.92; parameter_12 (A) = 2.212; parameter_14 (Tmax,GLC) = 0.0476
parameter_15 (Kt,GLC) = 9; parameter_16 (kHK-PFK) = 0.12; parameter_17 (KI,ATP) = 1; parameter_18 (nH) = 4; parameter_19 (Kg) = 0.05; parameter_20 (kPGK) = 42.6; parameter_21 (N) = 0.212; parameter_23 (kPK) = 86.7; parameter_24 (k+LDH) = 2000; parameter_25 (k-LDH) = 44.8; parameter_26 (Tmax,LAC) = 0.00628; parameter_27 (Kt,LAC) = 0.5
parameter_28 (vATPase) = 0.149; parameter_29 (k+CK) = 3666; parameter_30 (k-CK) = 20; parameter_31 (C) = 10; parameter_32 (PS/V) = 1.6; parameter_33 (KO2) = 0.0361; parameter_34 (Hb*OP) = 8.6; parameter_35 (nh) = 2.73; parameter_36 (F0) = 0.012; parameter_38 (V_cap) = 0.0055; parameter_47 (v_Mito) = 0.0192; V_max_Mito = 0.05233
Km_Mito (Km,Mito) = 0.05; KI_Mito (KI,Mito) = 183.3; n_Mito = 0.1; K_O2_Mito = 0.001; is_maximum = 0; is_rising = 1; is_falling = 0; alpha_F_in = 0.5; t_on = 5; t_end = 360; v_stim_constant = 0.23; Compartment_7 (Initial for Venous balloon) = 0.0237
ModelValue_35 (Initial for F0) = 0.012; ModelValue_60 (Initial for O2c_bar) = 5.68; ModelValue_50 (Initial for alpha_F_in) = 0.5; ModelValue_51 (Initial for maximum) = 0.006; ModelValue_53 (Initial for t_end) = 360; ModelValue_52 (Initial for t_on) = 5

Initial assignments
- Compartment_7 = compartment_4
- ModelValue_35 = parameter_36
- ModelValue_60 = O2c_bar
- ModelValue_50 = alpha_F_in
- ModelValue_51 = maximum
- ModelValue_53 = t_end
- ModelValue_52 = t_on

Events
- from increase to stable: when time = ModelValue_52, set is_maximum = 1, is_rising = 0
- from stable to decrease (end of stimulation): when time = ModelValue_53, set is_maximum = 0, is_falling = 1, v_stim_constant = 0
- from decrease to at_rest: when time = ModelValue_53 + ModelValue_52, set is_falling = 0